Text mining of the figure suggests these Homo sapiens genes: CCL2, CCR2, GPSM1, CDC42, PLCG2, IQGAP1, RHOA, CRKL, ADD1, ROCK1, FHOD1

Caption: Phosphoproteomic analysis of CCL2 treated DCs and confirmation of relevant signaling pathways. Schematic of actin and MAPK related proteins from pathway analysis of identified proteins from the CCL2 treated samples (yellow- phosphorylated protein, pink- molecules linking identified phosphorylation events). (See also Figure ).
Paper: Antibody blockade of CLEC12A delays EAE onset and attenuates disease severity by impairing myeloid cell CNS infiltration and restoring positive immunity. Divya Sagar, et al. Sci Rep. 2017;7:2707. PMC5457463, Figure 3
Pathway figure: Phosphoproteomic analysis of CCL2 treated DCs and confirmation of relevant signaling pathways
